glycine biosynthesis I (GLYSYN-PWY)

Organism: Pseudomonas aeruginosa PAO1
Source: PAMDB

Proteins:
serine hydroxymethyltransferase (glyA1, PA5415); Serine hydroxymethyltransferase (glyA, PA4602); serine hydroxymethyltransferase (glyA2, PA2444)

Metabolites:
Water; Glycine; L-Serine